Reaction: CO2 (MNXM13) + acetyl phosphate (MNXM280) + Reduced 2,6-Dichlorophenolindophenol (MNXM3706) + H2O2 (MNXM732620) = pyruvate (MNXM23) + 2,6-dichloroindophenol (MNXM4271) + phosphate (MNXM9) + H2O (WATER)
Not balanced or not checked.

The same reaction in each source database:
- SABIO-RK: Pyruvate + Phosphate + H2O + 2,6-Dichloroindophenol = CO2 + Acetyl phosphate + H2O2 + Reduced 2,6-dichlorophenolindophenol

Names: pyruvate oxidase
EC numbers: 1.2.3.3 (pyruvate oxidase)
Source identifiers: SABIO-RK 12657
MetaNetX MNXR131429
